A KEGG ortholog group

Name of this ortholog: interferon alpha-inducible protein 6
KEGG ortholog K26408
Symbol: IFI6, G1P3

## Genes in model organisms
- Homo sapiens (human): IFI6
